Enzyme: tRNA 2-(methylsulfanyl)-N6-isopentenyladenosine37 hydroxylase
EC 1.14.99.69
Class: Oxidoreductases > Acting on paired donors, with incorporation or reduction of molecular oxygen > Miscellaneous
Systematic name: tRNA 2-(methylsulfanyl)-N6-prenyladenosine37,donor:oxygen 4-oxidoreductase (trans-hydroxylating)
Also called: miaE (gene name); tRNA 2-methylthio-N6-isopentenyl adenosine(37) hydroxylase; tRNA 2-(methylsulfanyl)-N6-dimethylallyladenosine37 hydroxylase

Reaction
- 2-(methylsulfanyl)-N6-prenyladenosine37 in tRNA + reduced acceptor + O2 = N6-[(2E)-4-hydroxy-3-methylbut-2-en-1-yl]-2-(methylsulfanyl)adenosine37 in tRNA + acceptor + H2O

Reactions in KEGG
- 2-Methylthio-N6-dimethylallyladenine in tRNA + Reduced acceptor + Oxygen <=> N6-[(2E)-4-Hydroxy-3-methylbut-2-en-1-yl]-2-(methylsulfanyl)adenine in tRNA + Acceptor + H2O (R12676)

Substrates
- 2-(methylsulfanyl)-N6-prenyladenosine37 in tRNA; reduced acceptor; O2

Products
- N6-[(2E)-4-hydroxy-3-methylbut-2-en-1-yl]-2-(methylsulfanyl)adenosine37 in tRNA; acceptor; H2O

Comment
- The enzyme, found only within a small subset of facultative anaerobic bacteria, belongs to the nonheme diiron family. The enzyme from Salmonella typhimurium was shown to catalyse a stereoselective (E)-hydroxylation at the terminal C4-position of the prenyl group.

Orthologs
- tRNA 2-(methylsulfanyl)-N6-isopentenyladenosine37 hydroxylase (miaE, K06169)

History
- EC 1.14.99.69 created 2020

References
- Persson BC and Bjork GR. Isolation of the gene (miaE) encoding the hydroxylase involved in the synthesis of 2-methylthio-cis-ribozeatin in tRNA of Salmonella typhimurium and characterization of mutants. J Bacteriol 175:7776-85 (1993) PMID:8253666
- Persson BC et al. The ms2io6A37 modification of tRNA in Salmonella typhimurium regulates growth on citric acid cycle intermediates. J Bacteriol 180:3144-51 (1998) PMID:9620964
- Corder AL et al. Peroxide-shunt substrate-specificity for the Salmonella typhimurium O2-dependent tRNA modifying monooxygenase (MiaE). Biochemistry 52:6182-96 (2013) PMID:23906247
